Generalized model for signaling through the NFKB pathway
Regulation and Cellular Roles of Ubiquitin-specific Deubiquitinating Enzymes. Francisca E. Reyes Turcu, et al. Annu Rev Biochem. ;78:363-397. PMC2734102, F5

A generalized model for signaling through the NF-κB pathway. Upon ligand binding to receptors for Tumor Necrosis Factor, Interleukins, Toll ligand, or T- and B-cell antigens a signaling complex is assembled. This complex contains TRAFs (TNF receptor associated factors) that catalyze the formation of a K63-linked polyubiquitin chain (green) on themselves and/or other proteins in the complex. The K63-linked polyubiquitin then recruits the TAB2/3-TAK1 kinase and its substrate IκB kinase (consisting of kinases IKKα, IKKβ, and the regulatory subunit NEMO). Subsequently the phosphorylation of IKKβ and the K63 polyubiquitination of NEMO activates the IKK activity. IKK phosphorylates IκB triggering its K48 polyubiquitination (red) by βTRCP and its degradation by the proteasome. The liberated NF-κB then enters the nucleus and acts as a transcription factor activating genes involved in inflammation and immune responses. The signaling is downregulated by two K63 specific DUBs, A20 and CYLD and defects in either lead to prolonged signaling. RIP1, a component of the TRAF complex assembled upon TNFR1 signaling is one of the targets for K63 polyubiquitination. K63 polyubiquitinated RIP1 is deubiquitinated by A20. This DUB is also a ubiquitin ligase that then assembles a K48 polyubiquitin chain on RIP1 leading to its degradation by the proteasome.

Automatic matches of the figure's words to Homo sapiens gene names (unchecked): UBE2N, TRAF1, TRAF3, KRR1, TRAF7, TRAF2, TNFAIP3, UBE2V1, NFKB1, TRAF5, TRAF6, CYLD, TRAF4
